A KEGG ortholog group

Reactions catalysed:
- ATP + Acetoacetate + CoA <=> AMP + Diphosphate + Acetoacetyl-CoA (R01357)

Pathways:
- Valine, leucine and isoleucine degradation (map00280)
- Butanoate metabolism (map00650)
- Metabolic pathways (map01100)

Functional classification:
- KEGG Orthology (KO) > Brite Hierarchies > Protein families: metabolism > Lipid biosynthesis proteins
- Enzymes > 6. Ligases > 6.2  Forming carbon-sulfur bonds > 6.2.1  Acid-thiol ligases > 6.2.1.16  acetoacetate---CoA ligase
- Lipid biosynthesis proteins > Acyl-CoA ligase > Short/medium chain acyl-CoA ligase

This ortholog is acetoacetyl-CoA synthetase.
KEGG ortholog K01907
Symbol: AACS, acsA
EC: 6.2.1.16

Genes in model organisms:
- Homo sapiens (human): AACS
- Mus musculus (house mouse): Aacs
- Caenorhabditis elegans (nematode): sur-5
- Rattus norvegicus (rat): Aacs
- Danio rerio (zebrafish): aacs
- Pseudomonas aeruginosa PAO1: PA1997

Cross-references:
- COG: COG0365
- GO: 0030729

References:
- Ohgami M et al. Expression of acetoacetyl-CoA synthetase, a novel cytosolic ketone body-utilizing enzyme, in human brain. Biochem Pharmacol 65:989-94 (2003) doi:10.1016/S0006-2952(02)01656-8
